Olfr140 (MGI:MGI:2177523)
Organism: Mus musculus
Type: Gene Ontology causal activity model

Annotated activities:
- Or4c3d acts causally upstream of or within sensory perception of smell [PMID 14611657]
- Or4c3d acts causally upstream of or within G protein-coupled receptor signaling pathway [PMID 14611657]
- Or4c3d has olfactory receptor activity [PMID 14611657]
Other statements:
- Or4c3d (located in membrane) [PMID 14611657]